3-(2-hydroxy-4-(1,1-dimethylheptyl)phenyl)-4-(3-hydroxypropyl)cyclohexanol
Cricetulus griseus, Comparative Toxicogenomics Database, MeSH C054649

Effects on cell and tissue processes:
- 3-(2-hydroxy-4-(1,1-dimethylheptyl)phenyl)-4-(3-hydroxypropyl)cyclohexanol inhibits the reaction [[Colforsin affects cAMP metabolic process] which results in increased abundance of Cyclic AMP], in CHO Cells (PMID 16157695)
- 3-(2-hydroxy-4-(1,1-dimethylheptyl)phenyl)-4-(3-hydroxypropyl)cyclohexanol affects cellular calcium ion homeostasis, in CHO Cells, Intracellular Space (PMID 26398720)
- 3-(2-hydroxy-4-(1,1-dimethylheptyl)phenyl)-4-(3-hydroxypropyl)cyclohexanol inhibits the reaction [Colforsin affects regulation of membrane hyperpolarization], in CHO Cells (PMID 26398720)
- Pertussis Toxin inhibits the reaction [3-(2-hydroxy-4-(1,1-dimethylheptyl)phenyl)-4-(3-hydroxypropyl)cyclohexanol inhibits the reaction [Colforsin affects regulation of membrane hyperpolarization]], in CHO Cells (PMID 26398720)
